Schematic diagram illustrating the distinct roles of Nrp2 in corticostriatal pathway development, maintenance, and function
Neuropilin 2 Signaling Mediates Corticostriatal Transmission, Spine Maintenance, and Goal-Directed Learning in Mice. Maxime Assous, et al. J Neurosci. 2019 Nov 6;39(45):8845-8859. PMC6832683, Figure 10

Schematic diagram illustrating the distinct roles of Nrp2 in corticostriatal pathway development, maintenance, and function. Loss of Nrp2 in Nrp2−/− global KO mice increases spine number on apical dendrites of layer V cortical neurons as well as on striatal SPNs. CKO mice with adult loss of Nrp2 specifically from layer V cortical neurons (Nrp2f/f;Etv1-CreER) also show an increased number of cortical dendritic spines. Both Nrp2 KO and CKO mice show reduced paired-pulse facilitation relative to WT mice at corticostriatal synapses, indicating a modification in presynaptic neurotransmitter release. Nrp2 KO increased SPN intrinsic excitability relative to WT mice, consistent with the increased number of spines on SPN dendrites, whereas CKO mice showed no change in SPN excitability. Nrp2 KO animals were impaired in the rotarod and in an instrumental goal-directed task, whereas CKO mice showed only impaired rotarod performance.

Possible Homo sapiens genes, matched automatically to the figure's text: NRP2, ETV1, SPN
